Endosulfan
Clarias batrachus, Comparative Toxicogenomics Database, MeSH D004726

Endosulfan results in decreased expression of mRNA:
- CYP17, DMRT1, HSD11B2, HSD17B12, NR2C1, NR5A1, SOX9A, STAR, WT1 (PMID 22307005)
- CS, G6PD, LDH (PMID 15202864)
- GNRH1, TPH1 (PMID 22227439)

Endosulfan results in increased expression of mRNA:
- CYP19A1A, CYP19A1B, FOXL2, NR5A1, SOX9B, STAR (PMID 22227439)
- GNRH1 (PMID 22307005)

Endosulfan results in decreased activity of protein:
- CS, G6PD, LDH (PMID 15202864)
- MDH1, MDH2 (PMID 14575683)

Endosulfan results in decreased expression of protein:
- CS, G6PD, LDH (PMID 15202864)

Interactions in context:
- Dactinomycin promotes the reaction [Endosulfan results in decreased activity of CS protein] (PMID 15202864)
- [Flutamide co-treated with Endosulfan] results in decreased expression of CYP17 mRNA (PMID 22307005)
- [Endosulfan co-treated with Flutamide] results in increased expression of CYP19A1A mRNA (PMID 22227439)
- [Endosulfan co-treated with Flutamide] results in increased expression of CYP19A1B mRNA (PMID 22227439)
- [Flutamide co-treated with Endosulfan] results in decreased expression of DMRT1 mRNA (PMID 22307005)
- [Endosulfan co-treated with Flutamide] results in increased expression of FOXL2 mRNA (PMID 22227439)
- Dactinomycin promotes the reaction [Endosulfan results in decreased activity of G6PD protein] (PMID 15202864)
- [Endosulfan co-treated with Flutamide] results in decreased expression of GNRH1 mRNA (PMID 22227439)
- [Flutamide co-treated with Endosulfan] results in decreased expression of GNRH1 mRNA (PMID 22307005)
- [Flutamide co-treated with Endosulfan] results in decreased expression of HSD11B2 mRNA (PMID 22307005)
- [Flutamide co-treated with Endosulfan] results in decreased expression of HSD17B12 mRNA (PMID 22307005)
- Dactinomycin promotes the reaction [Endosulfan results in decreased activity of LDH protein] (PMID 15202864)
- Triiodothyronine inhibits the reaction [Endosulfan results in decreased activity of LDH protein] (PMID 2331326)
- Triiodothyronine inhibits the reaction [Endosulfan results in decreased activity of MDH1 protein] (PMID 2331326)
- Triiodothyronine inhibits the reaction [Endosulfan results in decreased activity of MDH2 protein] (PMID 2331326)
- [Flutamide co-treated with Endosulfan] results in decreased expression of NR2C1 mRNA (PMID 22307005)
- [Endosulfan co-treated with Flutamide] results in increased expression of NR5A1 mRNA (PMID 22227439)
- [Flutamide co-treated with Endosulfan] results in decreased expression of NR5A1 mRNA (PMID 22307005)
- [Flutamide co-treated with Endosulfan] results in decreased expression of SOX9A mRNA (PMID 22307005)
- [Endosulfan co-treated with Flutamide] results in increased expression of SOX9B mRNA (PMID 22227439)
- [Endosulfan co-treated with Flutamide] results in increased expression of STAR mRNA (PMID 22227439)
- [Flutamide co-treated with Endosulfan] results in decreased expression of STAR mRNA (PMID 22307005)
- [Endosulfan co-treated with Flutamide] results in decreased expression of TPH1 mRNA (PMID 22227439)
- [Flutamide co-treated with Endosulfan] results in decreased expression of WT1 mRNA (PMID 22307005)
